Caption: Tandem nadA motif domains are found upstream of genes in the biosynthetic pathway for NAD+. (A) The chemical structure of NAD+. (B) Biosynthetic pathway of NAD+ and related molecules (; ). Note that all nadA motif representatives are found exclusively upstream of nadA genes. (l-Asp) l-aspartate, (IA) iminoaspartate, (QA) quinolinic acid, (NaMN) nicotinic acid mononucleotide, (NaAD) nicotinic acid adenine dinucleotide, (NMN) nicotinamide mononucleotide, (NADP+) nicotinamide adenosine dinucleotide phosphate, (Na) nicotinic acid, (Nam) nicotinamide. Riboside derivatives carry a ribose moiety linked by an N-glycosidic linkage to the nicotinic or nicotinamide ring nitrogen atom. (C) Consensus sequence and secondary structure model for 101 unique examples of tandem nadA motif RNAs. The putative ribosome binding site (RBS) is followed by a predicted start codon for the adjacent nadA open reading frame (ORF).
Paper: Evidence that the nadA motif is a bacterial riboswitch for the ubiquitous enzyme cofactor NAD+. Sarah N. Malkowski, et al. RNA. 2019 Dec;25(12):1616-1627. PMC6859854, F1
Pathway figure: Tandem nadA motif domains are found upstream of genes in the biosynthetic pathway for NAD+
